# AKAP250-PKA-PDE4D complex

Organism: Homo sapiens

## Subunits
A-kinase anchor protein 12 (AKAP12, UniProt Q02952). Anchoring protein that mediates the subcellular compartmentation of protein kinase A (PKA) and protein kinase C (PKC).
cAMP-specific 3',5'-cyclic phosphodiesterase 4D (PDE4D, UniProt Q08499), EC 3.1.4.53. Hydrolyzes the second messenger cAMP, which is a key regulator of many important physiological processes.
cAMP-dependent protein kinase catalytic subunit beta (PRKACB, UniProt P22694), EC 2.7.11.11. Mediates cAMP-dependent signaling triggered by receptor binding to GPCRs. PKA activation regulates diverse cellular processes such as cell proliferation, the cell cycle, differentiation and regulation of microtubule dynamics, chromatin condensation and decondensation, nuclear envelope disassembly and reassembly, as well as regulation of intracellular transport mechanisms and ion flux. Regulates the abundance of compartmentalized pools of its regulatory subunits through phosphorylation of PJA2 which binds and ubiquitinates these subunits, leading to their subsequent proteolysis (PubMed:12420224, PubMed:21423175). Phosphorylates GPKOW which regulates its ability to bind RNA (PubMed:21880142).